# (Gal)2 (GalNAc)1 (GlcNAc)5 (LFuc)1 (Man)3 (Neu5Ac)3
KEGG glycan G04578

## Properties
- Mass: 3067.8
- Composition: (Gal)2 (GalNAc)1 (GlcNAc)5 (LFuc)1 (Man)3 (Neu5Ac)3

## Cross-references
- CCSD
- GlyTouCan: G58808TX
- JCGGDB: JCGG-STR011052
